A human signalling or metabolic network element (an asterisk marks a variant)

Definition
Dihydrolipoyl-H -- DLD -> Lipoyl-H

Steps
1) Dihydrolipoyl-H (Dihydrolipoylprotein) is converted or moved to Lipoyl-H (Lipoylprotein) by DLD.

Metabolites
[H-protein]-dihydrolipoyllysine (C02972)
[H-protein]-lipoyllysine (C02051)

Genes
DLD; dihydrolipoamide dehydrogenase (GeneID 1738)

Name of this network: Dihydrolipoamide dehydrogenase
KEGG network element N01610, Homo sapiens
Type: Reference

Network maps
Glycine, serine and arginine metabolism (nt06033)
Lipoic acid metabolism (nt06032)

Pathways
Glycine, serine and threonine metabolism (hsa00260)
